Relations of Homo sapiens SNCB in PhosphoSitePlus, through Pathway Commons

SNCB has its phosphorylation controlled by CHEK1 [PMID 21699177]; PLK1 [PMID 19889641]; PLK2 [PMID 19889641]; PLK3 [PMID 19889641].